MNXR205978: reaction in the MetaNetX namespace

Reaction: H(+) + dodecanoate + sn-glycerol 3-phosphate = 2-dodecanoyl-sn-glycero-3-phosphate + H2O
Mass and charge balanced.

The same reaction in each source database:
- VMH LPLIPAL2A120: Water + 2-dodecanoyl-sn-glycerol 3-phosphate => 2 h + laurate + Glycerol 3-phosphate
